Cetoniacytone B <=> Cetoniacytone A
KEGG reaction R11255

## Equation
Cetoniacytone B <=> Cetoniacytone A

## Compounds
Cetoniacytone A (C17699, C9H11NO5)
Cetoniacytone B (C21249, C7H9NO4)

## Substrate-product pairs
Cetoniacytone A / Cetoniacytone B (RC03404)

## Pathways
Acarbose and validamycin biosynthesis (map00525)
Biosynthesis of secondary metabolites (map01110)

## Orthologs
cetoniacytone B acyltransferase (cetD, K20443)

## Comment
unclear reaction
